BRL 37344
Mus musculus, Comparative Toxicogenomics Database, MeSH C057368

BRL 37344 results in decreased expression of mRNA:
- Lep (PMID 9002984)

BRL 37344 results in decreased expression of protein:
- Lep (PMID 9002984)

BRL 37344 results in decreased stability of mRNA:
- Lep (PMID 9002984)

BRL 37344 results in increased expression of protein:
- Ucp1 (PMID 10465291)

BRL 37344 results in increased expression of mRNA:
- Vegfa (PMID 10788502)

Interactions in context:
- [BRL 37344 binds to and results in increased activity of ADRB2 protein] which results in increased uptake of Glucose (PMID 18552870)
- ICI 118551 inhibits the reaction [[BRL 37344 binds to and results in increased activity of ADRB2 protein] which results in increased uptake of Glucose] (PMID 18552870)
- BRL 37344 binds to and results in increased activity of ADRB3 protein (PMID 20930473)
- [BRL 37344 binds to and results in increased activity of ADRB3 protein] which results in decreased abundance of Glucose (PMID 20930473)
- [BRL 37344 binds to and results in increased activity of ADRB3 protein] which results in increased abundance of Fatty Acids, Nonesterified (PMID 20930473)
- [BRL 37344 binds to and results in increased activity of ADRB3 protein] which results in increased abundance of Lactic Acid (PMID 20930473)
- [BRL 37344 binds to and results in increased activity of ADRB3 protein] which results in increased abundance of Pyruvic Acid (PMID 20930473)
- [BRL 37344 co-treated with Capsaicin] results in increased expression of ADRB3 protein (PMID 39800145)
- [BRL 37344 co-treated with Capsaicin] results in increased expression of ATP2A1 protein (PMID 39800145)
- [BRL 37344 co-treated with Capsaicin] results in increased expression of ATP2A2 protein (PMID 39800145)
- [BRL 37344 co-treated with Capsaicin] results in increased expression of CKMT2 protein (PMID 39800145)
- [BRL 37344 co-treated with Capsaicin] results in increased expression of RYR1 protein (PMID 39800145)
- [BRL 37344 co-treated with Capsaicin] results in increased expression of RYR2 protein (PMID 39800145)
- [BRL 37344 co-treated with Capsaicin] results in increased expression of TRPV1 protein (PMID 39800145)
- [BRL 37344 co-treated with Capsaicin] results in increased expression of UCP2 protein (PMID 39800145)
- [BRL 37344 co-treated with Capsaicin] results in increased expression of UCP3 protein (PMID 39800145)

Effects on cell and tissue processes:
- BRL 37344 results in increased lipid catabolic process, in Adipocytes, Brown, Cell Line (PMID 2877896)
- BRL 37344 results in increased lipid catabolic process, in Adipocytes, White, Cell Line (PMID 2877896)
